Triple-Stream CNN architecture with multi-scale convolutional pathways for capturing temporal patterns at different frequency scales
FedSER-XAI: PSO-optimized multi-stream cross-attention transformer with graph features for explainable federated speech emotion recognition. Eman Abdulrahman Alkhamali, et al. Sci Rep. 2025;15(NA). PMC12689698, F3

Triple-Stream CNN architecture with multi-scale convolutional pathways for capturing temporal patterns at different frequency scales. The architecture processes 50 PSO-selected features through three parallel streams: Stream 1 (Low-frequency pathway, top) employs kernel sizes /documentclass[12pt]{minimal} /usepackage{amsmath} /usepackage{wasysym} /usepackage{amsfonts} /usepackage{amssymb} /usepackage{amsbsy} /usepackage{mathrsfs} /usepackage{upgreek} /setlength{/oddsidemargin}{-69pt} /begin{document}$$7 /rightarrow 5$$/end{document} with /documentclass[12pt]{minimal} /usepackage{amsmath} /usepackage{wasysym} /usepackage{amsfonts} /usepackage{amssymb} /usepackage{amsbsy} /usepackage{mathrsfs} /usepackage{upgreek} /setlength{/oddsidemargin}{-69pt} /begin{document}$$32 /rightarrow 64$$/end{document} channels to capture broad prosodic patterns and long-term emotional trends; Stream 2 (Mid-frequency pathway, middle) uses kernel sizes /documentclass[12pt]{minimal} /usepackage{amsmath} /usepackage{wasysym} /usepackage{amsfonts} /usepackage{amssymb} /usepackage{amsbsy} /usepackage{mathrsfs} /usepackage{upgreek} /setlength{/oddsidemargin}{-69pt} /begin{document}$$5 /rightarrow 3$$/end{document} with /documentclass[12pt]{minimal} /usepackage{amsmath} /usepackage{wasysym} /usepackage{amsfonts} /usepackage{amssymb} /usepackage{amsbsy} /usepackage{mathrsfs} /usepackage{upgreek} /setlength{/oddsidemargin}{-69pt} /begin{document}$$32 /rightarrow 64$$/end{document} channels for intermediate temporal structures and syllable-level features; Stream 3 (High-frequency pathway, bottom) applies kernel sizes /documentclass[12pt]{minimal} /usepackage{amsmath} /usepackage{wasysym} /usepackage{amsfonts} /usepackage{amssymb} /usepackage{amsbsy} /usepackage{mathrsfs} /usepackage{upgreek} /setlength{/oddsidemargin}{-69pt} /begin{document}$$3 /rightarrow 1$$/end{document} with /documentclass[12pt]{minimal} /usepackage{amsmath} /usepackage{wasysym} /usepackage{amsfonts} /usepackage{amssymb} /usepackage{amsbsy} /usepackage{mathrsfs} /usepackage{upgreek} /setlength{/oddsidemargin}{-69pt} /begin{document}$$32 /rightarrow 64$$/end{document} channels to extract fine-grained spectral details and phoneme-level variations. Each stream follows the same processing pipeline: Conv1D /documentclass[12pt]{minimal} /usepackage{amsmath} /usepackage{wasysym} /usepackage{amsfonts} /usepackage{amssymb} /usepackage{amsbsy} /usepackage{mathrsfs} /usepackage{upgreek} /setlength{/oddsidemargin}{-69pt} /begin{document}$$/rightarrow$$/end{document} BatchNorm1D (/documentclass[12pt]{minimal} /usepackage{amsmath} /usepackage{wasysym} /usepackage{amsfonts} /usepackage{amssymb} /usepackage{amsbsy} /usepackage{mathrsfs} /usepackage{upgreek} /setlength{/oddsidemargin}{-69pt} /begin{document}$$/varepsilon = 1/textrm{e}{-5}$$/end{document}, momentum=0.1) /documentclass[12pt]{minimal} /usepackage{amsmath} /usepackage{wasysym} /usepackage{amsfonts} /usepackage{amssymb} /usepackage{amsbsy} /usepackage{mathrsfs} /usepackage{upgreek} /setlength{/oddsidemargin}{-69pt} /begin{document}$$/rightarrow$$/end{document} ReLU /documentclass[12pt]{minimal} /usepackage{amsmath} /usepackage{wasysym} /usepackage{amsfonts} /usepackage{amssymb} /usepackage{amsbsy} /usepackage{mathrsfs} /usepackage{upgreek} /setlength{/oddsidemargin}{-69pt} /begin{document}$$/rightarrow$$/end{document} Conv1D /documentclass[12pt]{minimal} /usepackage{amsmath} /usepackage{wasysym} /usepackage{amsfonts} /usepackage{amssymb} /usepackage{amsbsy} /usepackage{mathrsfs} /usepackage{upgreek} /setlength{/oddsidemargin}{-69pt} /begin{document}$$/rightarrow$$/end{document} BatchNorm1D /documentclass[12pt]{minimal} /usepackage{amsmath} /usepackage{wasysym} /usepackage{amsfonts} /usepackage{amssymb} /usepackage{amsbsy} /usepackage{mathrsfs} /usepackage{upgreek} /setlength{/oddsidemargin}{-69pt} /begin{document}$$/rightarrow$$/end{document} ReLU /documentclass[12pt]{minimal} /usepackage{amsmath} /usepackage{wasysym} /usepackage{amsfonts} /usepackage{amssymb} /usepackage{amsbsy} /usepackage{mathrsfs} /usepackage{upgreek} /setlength{/oddsidemargin}{-69pt} /begin{document}$$/rightarrow$$/end{document} AdaptiveAvgPool1D(output_size=1), producing 64-dimensional representations. The three stream outputs are concatenated (192-D) and projected to 64-D through a fusion layer (Linear(/documentclass[12pt]{minimal} /usepackage{amsmath} /usepackage{wasysym} /usepackage{amsfonts} /usepackage{amssymb} /usepackage{amsbsy} /usepackage{mathrsfs} /usepackage{upgreek} /setlength{/oddsidemargin}{-69pt} /begin{document}$$192 /rightarrow 64$$/end{document}) + ReLU + Dropout(/documentclass[12pt]{minimal} /usepackage{amsmath} /usepackage{wasysym} /usepackage{amsfonts} /usepackage{amssymb} /usepackage{amsbsy} /usepackage{mathrsfs} /usepackage{upgreek} /setlength{/oddsidemargin}{-69pt} /begin{document}$$p=0.2$$/end{document})). This multi-scale design enables simultaneous capture of emotion-relevant features across different temporal resolutions, contributing 3.5% performance improvement over single-stream baselines
